Ascorbic Acid (part 3 of 8)
Homo sapiens, Comparative Toxicogenomics Database, MeSH D001205

- [[Ascorbic Acid co-treated with Chir 99021 co-treated with XAV939 co-treated with BMP4 protein co-treated with FGF1 protein co-treated with WNT3A protein co-treated with HGF protein] co-treated with [INHBA protein binds to INHBA protein]] results in increased expression of TM4SF4 mRNA (PMID 34480604)
- [[Ascorbic Acid co-treated with Chir 99021 co-treated with XAV939 co-treated with BMP4 protein co-treated with FGF1 protein co-treated with WNT3A protein co-treated with HGF protein] co-treated with [INHBA protein binds to INHBA protein]] results in increased expression of TTR mRNA (PMID 34480604)
- [[Ascorbic Acid co-treated with Chir 99021 co-treated with XAV939 co-treated with BMP4 protein co-treated with FGF1 protein co-treated with WNT3A protein co-treated with HGF protein] co-treated with [INHBA protein binds to INHBA protein]] results in increased expression of TXNRD1 mRNA (PMID 34480604)
- [[Ascorbic Acid co-treated with Chir 99021 co-treated with XAV939 co-treated with BMP4 protein co-treated with FGF1 protein co-treated with WNT3A protein co-treated with HGF protein] co-treated with [INHBA protein binds to INHBA protein]] results in increased expression of UGT2A3 mRNA (PMID 34480604)
- [[Ascorbic Acid co-treated with Chir 99021 co-treated with XAV939 co-treated with BMP4 protein co-treated with FGF1 protein co-treated with WNT3A protein co-treated with HGF protein] co-treated with [INHBA protein binds to INHBA protein]] results in increased expression of VCAM1 mRNA (PMID 34480604)
- [[Ascorbic Acid co-treated with Chir 99021 co-treated with XAV939 co-treated with BMP4 protein co-treated with FGF1 protein co-treated with WNT3A protein co-treated with HGF protein] co-treated with [INHBA protein binds to INHBA protein]] results in increased expression of VGLL1 mRNA (PMID 34480604)
- [[Ascorbic Acid co-treated with Chir 99021 co-treated with XAV939 co-treated with BMP4 protein co-treated with FGF1 protein co-treated with WNT3A protein co-treated with HGF protein] co-treated with [INHBA protein binds to INHBA protein]] results in increased expression of VTN mRNA (PMID 34480604)
- [[Ascorbic Acid co-treated with Chir 99021 co-treated with XAV939 co-treated with BMP4 protein co-treated with FGF1 protein co-treated with WNT3A protein co-treated with HGF protein] co-treated with [INHBA protein binds to INHBA protein]] results in increased expression of ZFAND2A mRNA (PMID 34480604)
- [Quercetin co-treated with Ascorbic Acid] results in increased expression of BUB1 mRNA (PMID 17639512)
- Ascorbic Acid inhibits the reaction [Asbestos, Crocidolite results in increased cleavage of C5 protein] (PMID 10777245)
- Ascorbic Acid inhibits the reaction [Asbestos, Serpentine results in increased cleavage of C5 protein] (PMID 10777245)
- Ascorbic Acid inhibits the reaction [nickel sulfate results in increased expression of CA9 protein] (PMID 16288478)
- [Arsenic Trioxide results in increased susceptibility to Ascorbic Acid] which results in increased cleavage of CASP3 protein (PMID 38160894)
- [Ascorbic Acid co-treated with Eosine I Bluish] results in increased activity of CASP3 protein (PMID 24488945)
- [Ascorbic Acid co-treated with ferrous sulfate] results in increased activity of CASP3 protein (PMID 17879260)
- [Ascorbic Acid co-treated with ferrous sulfate] results in increased expression of CASP3 mRNA (PMID 17879260)
- Ascorbic Acid inhibits the reaction [Antimycin A results in increased activity of CASP3 protein] (PMID 24732427)
- Ascorbic Acid inhibits the reaction [[chromium hexavalent ion co-treated with Antimycin A] results in increased activity of CASP3 protein] (PMID 24732427)
- Ascorbic Acid inhibits the reaction [[chromium hexavalent ion co-treated with Rotenone] results in increased activity of CASP3 protein] (PMID 24732427)
- Ascorbic Acid inhibits the reaction [chromium hexavalent ion results in increased activity of CASP3 protein] (PMID 24732427)
- Ascorbic Acid inhibits the reaction [deoxynivalenol results in increased expression of CASP3 protein] (PMID 17166419)
- Ascorbic Acid inhibits the reaction [Fenretinide results in increased activity of CASP3 protein] (PMID 16124896, 16407847)
- Ascorbic Acid inhibits the reaction [hydroxyethyl methacrylate results in increased activity of CASP3 protein] (PMID 33248029)
- Ascorbic Acid inhibits the reaction [Oleanolic Acid results in increased cleavage of CASP3 protein] (PMID 22678527)
- Ascorbic Acid inhibits the reaction [Paraquat results in increased activity of CASP3 protein] (PMID 33592258)
- Ascorbic Acid inhibits the reaction [Reactive Oxygen Species results in increased activity of CASP3 protein] (PMID 16124896)
- Ascorbic Acid inhibits the reaction [Rotenone results in increased activity of CASP3 protein] (PMID 24732427)
- Ascorbic Acid inhibits the reaction [Silicon Dioxide results in decreased expression of CASP3 mRNA] (PMID 22245848)
- Ascorbic Acid inhibits the reaction [Silicon Dioxide results in increased activity of CASP3 protein] (PMID 22245848)
- Ascorbic Acid inhibits the reaction [TNFSF10 protein results in increased activity of CASP3 protein] (PMID 23711929)
- Ascorbic Acid inhibits the reaction [triethylene glycol dimethacrylate results in increased activity of CASP3 protein] (PMID 33248029)
- Ascorbic Acid promotes the reaction [Arsenic Trioxide results in increased activity of CASP3 protein] (PMID 12750841)
- Ascorbic Acid promotes the reaction [Arsenic Trioxide results in increased cleavage of and results in increased activity of CASP3 protein] (PMID 16867262)
- Ascorbic Acid promotes the reaction [chromium hexavalent ion results in increased cleavage of CASP3 protein] (PMID 17301063)
- CAT protein inhibits the reaction [[Ascorbic Acid co-treated with Eosine I Bluish] results in increased activity of CASP3 protein] (PMID 24488945)
- [Hyaluronic Acid co-treated with Chondroitin Sulfates] inhibits the reaction [[Ascorbic Acid co-treated with ferrous sulfate] results in increased activity of CASP3 protein] (PMID 17879260)
- [Hyaluronic Acid co-treated with Chondroitin Sulfates] inhibits the reaction [[Ascorbic Acid co-treated with ferrous sulfate] results in increased expression of CASP3 mRNA] (PMID 17879260)
- [juglone co-treated with Ascorbic Acid] results in decreased expression of CASP3 protein (PMID 29992683)
- [Ascorbic Acid co-treated with ferrous sulfate] results in increased activity of CASP7 protein (PMID 17879260)
- [Ascorbic Acid co-treated with ferrous sulfate] results in increased expression of CASP7 mRNA (PMID 17879260)
- Ascorbic Acid promotes the reaction [chromium hexavalent ion results in increased cleavage of CASP7 protein] (PMID 17301063)
- [Hyaluronic Acid co-treated with Chondroitin Sulfates] inhibits the reaction [[Ascorbic Acid co-treated with ferrous sulfate] results in increased activity of CASP7 protein] (PMID 17879260)
- [Hyaluronic Acid co-treated with Chondroitin Sulfates] inhibits the reaction [[Ascorbic Acid co-treated with ferrous sulfate] results in increased expression of CASP7 mRNA] (PMID 17879260)
- Ascorbic Acid inhibits the reaction [TNFSF10 protein results in increased activity of CASP8 protein] (PMID 23711929)
- Ascorbic Acid inhibits the reaction [TNFSF10 protein results in increased activity of CASP9 protein] (PMID 23711929)
- [Ascorbic Acid co-treated with Vitamin E] inhibits the reaction [Air Pollutants, Occupational affects the expression of CAT protein] (PMID 20535553)
- [Ascorbic Acid co-treated with Vitamin E] inhibits the reaction [Malathion results in increased activity of CAT protein] (PMID 18655177)
- [Ascorbic Acid co-treated with Vitamin E] results in increased expression of CAT mRNA (PMID 22207723)
- Ascorbic Acid inhibits the reaction [Dimethoate results in increased activity of CAT protein] (PMID 20077558)
- Ascorbic Acid inhibits the reaction [hydroxyethyl methacrylate results in increased degradation of CAT mRNA] (PMID 33248029)
- Ascorbic Acid inhibits the reaction [[lead acetate results in increased abundance of Lead] which results in decreased activity of CAT protein] (PMID 31610155)
- Ascorbic Acid inhibits the reaction [[lead acetate results in increased abundance of Lead] which results in decreased expression of CAT mRNA] (PMID 31610155)
- Ascorbic Acid inhibits the reaction [Malathion results in increased activity of CAT protein] (PMID 18655177)
- Ascorbic Acid inhibits the reaction [triethylene glycol dimethacrylate results in increased degradation of CAT mRNA] (PMID 33248029)
- CAT protein inhibits the reaction [[Ascorbic Acid co-treated with Eosine I Bluish] results in increased phosphorylation of MAPK8 protein] (PMID 24488945)
- CAT protein inhibits the reaction [[Ascorbic Acid co-treated with Eosine I Bluish] results in increased phosphorylation of MAPK9 protein] (PMID 24488945)
- CAT protein inhibits the reaction [Copper promotes the reaction [Ascorbic Acid results in decreased activity of PON1 protein]] (PMID 15104111)
- CAT protein results in decreased susceptibility to [Arsenic Trioxide co-treated with Ascorbic Acid] (PMID 20171736)
- CAT protein results in decreased susceptibility to Ascorbic Acid (PMID 14698046)
- CAT results in decreased susceptibility to [Vitamin K 3 co-treated with Ascorbic Acid] (PMID 21689642)
- [juglone co-treated with Ascorbic Acid] results in decreased activity of CAT protein (PMID 29992683)
- Ascorbic Acid inhibits the reaction [2,3,5-trichloro-6-phenyl-(1,4)benzoquinone results in increased phosphorylation of CAV1 protein] (PMID 35349355)
- [Quercetin co-treated with Ascorbic Acid] results in increased expression of CCND2 mRNA (PMID 17639512)
- Ascorbic Acid promotes the reaction [juglone results in decreased expression of CCND3 protein] (PMID 29992683)
- [Quercetin co-treated with Ascorbic Acid] results in increased expression of CD24 mRNA (PMID 17639512)
- [Tretinoin co-treated with Ascorbic Acid] results in decreased expression of CD34 mRNA (PMID 16443354)
- [Tretinoin co-treated with Ascorbic Acid] results in decreased expression of CD40 mRNA (PMID 16443354)
- [Quercetin co-treated with Ascorbic Acid] results in increased expression of CDC6 mRNA (PMID 17639512)
- [Tretinoin co-treated with Ascorbic Acid] results in increased expression of CDK11A mRNA (PMID 16443354)
- [juglone co-treated with Ascorbic Acid] results in decreased expression of CDK4 protein (PMID 29992683)
- [Ascorbic Acid co-treated with Zinc Acetate co-treated with motexafin gadolinium] results in decreased expression of CDKN1A mRNA (PMID 20530418)
- Ascorbic Acid inhibits the reaction [Hydrogen Peroxide results in increased expression of CDKN1A mRNA] (PMID 36500241)
- Ascorbic Acid inhibits the reaction [potassium bromate results in increased expression of CDKN1A protein] (PMID 20067818)
- nutlin 3 inhibits the reaction [[Ascorbic Acid co-treated with Zinc Acetate co-treated with motexafin gadolinium] results in decreased expression of CDKN1A mRNA] (PMID 20530418)
- Ascorbic Acid inhibits the reaction [Hydrogen Peroxide results in increased expression of CDKN2A mRNA] (PMID 36500241)
- [Ascorbic Acid co-treated with beta-glycerophosphoric acid co-treated with Dexamethasone co-treated with INS protein] results in increased expression of CEBPA mRNA (PMID 25932594)
- [Quercetin co-treated with Ascorbic Acid] results in decreased expression of CFB mRNA (PMID 17639512)
- Ascorbic Acid inhibits the reaction [Vehicle Emissions results in decreased activity of CFTR protein] (PMID 34601066)
- Ascorbic Acid promotes the reaction [CFTR protein results in increased secretion of Chlorides] (PMID 14993613)
- [Bicarbonates co-treated with Glutathione co-treated with Ascorbic Acid] results in increased activity of CFTR protein (PMID 32374624)
- [Ascorbic Acid co-treated with beta-glycerophosphoric acid co-treated with Dexamethasone] results in decreased expression of CHAF1B mRNA (PMID 26424790)
- Ascorbic Acid inhibits the reaction [chromium hexavalent ion results in increased phosphorylation of CHEK2 protein] (PMID 31388677)
- Ascorbic Acid inhibits the reaction [potassium chromate(VI) results in increased expression of CHEK2 protein modified form] (PMID 25977998)
- Ascorbic Acid inhibits the reaction [potassium chromate(VI) results in increased phosphorylation of CHEK2 protein] (PMID 25977998)
- [Quercetin co-treated with Ascorbic Acid] results in increased expression of CIT mRNA (PMID 17639512)
- [Arsenic Trioxide co-treated with Ascorbic Acid] results in increased expression of CMIP mRNA (PMID 25555879)
- [Ascorbic Acid co-treated with TGFB1 protein] results in increased expression of CNN1 mRNA (PMID 18607632)
- [Ascorbic Acid co-treated with TGFB1 protein] results in increased expression of CNN1 protein (PMID 18607632)
- Ascorbic Acid inhibits the reaction [Hydrogen Peroxide results in increased expression of CNR1 protein] (PMID 28285367)
- Ascorbic Acid inhibits the reaction [Hydrogen Peroxide results in increased expression of CNR2 protein] (PMID 28285367)
- Ascorbic Acid inhibits the reaction [Mercuric Chloride inhibits the reaction [CNTF protein results in increased phosphorylation of STAT1 protein]] (PMID 16896058)
- Ascorbic Acid inhibits the reaction [Mercuric Chloride inhibits the reaction [CNTF protein results in increased phosphorylation of STAT3 protein]] (PMID 16896058)
- [Arsenic Trioxide co-treated with Ascorbic Acid] results in increased expression of CNTNAP1 mRNA (PMID 25555879)
- [Arsenic Trioxide co-treated with Ascorbic Acid] results in increased expression of COL1A2 mRNA (PMID 25555879)
- IL1B protein inhibits the reaction [[TGFB3 protein co-treated with Ascorbic Acid co-treated with Dexamethasone] results in increased expression of COL2A1 mRNA] (PMID 26526931)
- Resveratrol inhibits the reaction [IL1B protein inhibits the reaction [[TGFB3 protein co-treated with Ascorbic Acid co-treated with Dexamethasone] results in increased expression of COL2A1 mRNA]] (PMID 26526931)
- [TGFB3 protein co-treated with Ascorbic Acid co-treated with Dexamethasone] results in increased expression of COL2A1 mRNA (PMID 26526931)
- [Tretinoin co-treated with Ascorbic Acid] results in decreased expression of CR2 mRNA (PMID 16443354)
- [Vitamin E co-treated with Ascorbic Acid co-treated with Folic Acid co-treated with Riboflavin co-treated with Vitamin B 6 co-treated with Vitamin B 12] results in decreased expression of CRP protein (PMID 16517955)
- [Vitamin E co-treated with Ascorbic Acid] results in decreased expression of CRP protein (PMID 16517955)
- Ascorbic Acid inhibits the reaction [FMR1 5' UTR mutant form results in decreased activity of CS protein] (PMID 27385396)
- [Arsenic Trioxide co-treated with Ascorbic Acid] results in decreased expression of CTPS2 mRNA (PMID 25555879)
- [Quercetin co-treated with Ascorbic Acid] results in decreased expression of CTSO mRNA (PMID 17639512)
- Ascorbic Acid inhibits the reaction [Hydrogen Peroxide results in increased expression of CXCL1 mRNA] (PMID 36500241)
- Ascorbic Acid inhibits the reaction [Hydrogen Peroxide results in increased expression of CXCL2 mRNA] (PMID 36500241)
- Ascorbic Acid affects the reaction [Homocysteine results in increased secretion of CXCL8 protein] (PMID 16715183)
- Ascorbic Acid affects the reaction [homocysteine thiolactone results in increased secretion of CXCL8 protein] (PMID 16715183)
- [Ascorbic Acid co-treated with alpha-Tocopherol co-treated with ferulic acid] inhibits the reaction [[Ozone co-treated with Oxygen] results in increased expression of CXCL8 mRNA] (PMID 26270818)
- [Ascorbic Acid co-treated with Lycopene co-treated with alpha-Tocopherol] inhibits the reaction [TNF protein results in increased expression of and results in increased secretion of CXCL8 protein] (PMID 25551565)
- [Ascorbic Acid co-treated with Lycopene co-treated with alpha-Tocopherol] inhibits the reaction [TNF protein results in increased expression of CXCL8 mRNA] (PMID 25551565)
- [Ascorbic Acid co-treated with neohesperidin co-treated with pycnogenols co-treated with Tocopherols co-treated with Hyaluronic Acid] inhibits the reaction [[Air Pollutants results in increased abundance of Vehicle Emissions] which results in increased expression of CXCL8 mRNA] (PMID 35150043)
- Ascorbic Acid inhibits the reaction [Hydrogen Peroxide results in increased expression of CXCL8 mRNA] (PMID 36500241)
- Ascorbic Acid inhibits the reaction [Hydrogen Peroxide results in increased secretion of CXCL8 protein] (PMID 36500241)
- Ascorbic Acid inhibits the reaction [TNF protein results in increased expression of and results in increased secretion of CXCL8 protein] (PMID 25551565)
- Ascorbic Acid inhibits the reaction [TNF protein results in increased expression of CXCL8 mRNA] (PMID 25551565)
- [Tretinoin co-treated with Ascorbic Acid] results in increased expression of CXCL9 mRNA (PMID 16443354)
- [Tretinoin co-treated with Ascorbic Acid] results in increased expression of CXCR5 mRNA (PMID 16443354)
- Ascorbic Acid inhibits the reaction [Hydrogen Peroxide results in increased expression of CYBA mRNA] (PMID 25305479)
- Ascorbic Acid inhibits the reaction [Hydrogen Peroxide results in increased expression of CYBA protein] (PMID 25305479)
- Ascorbic Acid inhibits the reaction [TNFSF10 protein affects the localization of CYCS protein] (PMID 23711929)
- [Tretinoin co-treated with Ascorbic Acid] results in decreased expression of CYP19A1 mRNA (PMID 16443354)
- Ascorbic Acid inhibits the reaction [Tetrachlorodibenzodioxin results in increased activity of CYP1A1 protein] (PMID 19268519)
- Ascorbic Acid inhibits the reaction [Tetrachlorodibenzodioxin results in increased expression of CYP1A1 mRNA] (PMID 19268519)
- Ascorbic Acid inhibits the reaction [Tetrachlorodibenzodioxin results in increased expression of CYP1A1 protein] (PMID 19268519)
- [Quercetin co-treated with Ascorbic Acid] results in increased expression of CYP1A1 mRNA (PMID 17639512)
- Ascorbic Acid inhibits the reaction [Ethanol results in increased expression of CYP2A6 mRNA] (PMID 22530035)
- Ascorbic Acid inhibits the reaction [Ethanol results in increased expression of CYP2A6 protein] (PMID 22530035)
- [Quercetin co-treated with Ascorbic Acid] results in decreased expression of CYP2B7P mRNA (PMID 17639512)
- Ascorbic Acid inhibits the reaction [Benzo(a)pyrene results in decreased expression of DKK2 mRNA] (PMID 27901495)
- Ascorbic Acid inhibits the reaction [Benzo(a)pyrene results in increased methylation of DKK2 promoter] (PMID 27901495)
- [Quercetin co-treated with Ascorbic Acid] results in increased expression of DLGAP5 mRNA (PMID 17639512)
- [Ascorbic Acid co-treated with beta-glycerophosphoric acid co-treated with Dexamethasone co-treated with INS protein] results in increased expression of DMP1 mRNA (PMID 25932594)
- Bexarotene inhibits the reaction [[Ascorbic Acid co-treated with beta-glycerophosphoric acid co-treated with Dexamethasone co-treated with INS protein] results in increased expression of DMP1 mRNA] (PMID 25932594)
- Rosiglitazone inhibits the reaction [[Ascorbic Acid co-treated with beta-glycerophosphoric acid co-treated with Dexamethasone co-treated with INS protein] results in increased expression of DMP1 mRNA] (PMID 25932594)
- tributyltin inhibits the reaction [[Ascorbic Acid co-treated with beta-glycerophosphoric acid co-treated with Dexamethasone co-treated with INS protein] results in increased expression of DMP1 mRNA] (PMID 25932594)
- Ascorbic Acid inhibits the reaction [Fenretinide results in increased expression of DNAJC10 mRNA] (PMID 17353921)
- [Quercetin co-treated with Ascorbic Acid] results in decreased expression of DNASE1 mRNA (PMID 17639512)
- [Ascorbic Acid co-treated with beta-glycerophosphoric acid co-treated with Dexamethasone] results in decreased expression of DPF1 mRNA (PMID 26424790)
- [Quercetin co-treated with Ascorbic Acid] results in decreased expression of DPP4 mRNA (PMID 17639512)
- [Tretinoin co-treated with Ascorbic Acid] results in increased expression of EDN1 mRNA (PMID 16443354)
- [Tretinoin co-treated with Ascorbic Acid] results in decreased expression of EDN3 mRNA (PMID 16443354)
- [Quercetin co-treated with Ascorbic Acid] results in increased expression of EGLN3 mRNA (PMID 17639512)
- [Arsenic Trioxide co-treated with Ascorbic Acid] results in decreased expression of EIF4A2P4 mRNA (PMID 25555879)
- [Arsenic Trioxide co-treated with Ascorbic Acid] results in decreased expression of ELP6 mRNA (PMID 25555879)
- [Quercetin co-treated with Ascorbic Acid] results in increased expression of EMP1 mRNA (PMID 17639512)
- [Quercetin co-treated with Ascorbic Acid] results in increased expression of EMP3 mRNA (PMID 17639512)
- Ascorbic Acid inhibits the reaction [Benzo(a)pyrene results in decreased expression of EN1 mRNA] (PMID 27901495)
- Ascorbic Acid inhibits the reaction [Benzo(a)pyrene results in increased methylation of EN1 promoter] (PMID 27901495)
- Arsenic Trioxide promotes the reaction [Ascorbic Acid results in decreased expression of ENO1 mRNA] (PMID 38160894)
- Arsenic Trioxide promotes the reaction [Ascorbic Acid results in decreased expression of ENO1 protein] (PMID 38160894)
- [Ascorbic Acid co-treated with Arsenic Trioxide] results in decreased expression of ENO1 protein (PMID 38160894)
- Ascorbic Acid promotes the reaction [Arsenic Trioxide results in decreased expression of ENO1 mRNA] (PMID 38160894)
- Ascorbic Acid promotes the reaction [Arsenic Trioxide results in decreased expression of ENO1 protein] (PMID 38160894)
- Ascorbic Acid inhibits the reaction [nickel sulfate results in increased expression of EPAS1 protein] (PMID 16288478)
- [Quercetin co-treated with Ascorbic Acid] results in decreased expression of EPHX1 mRNA (PMID 17639512)
- [Quercetin co-treated with Ascorbic Acid] results in decreased expression of EPHX2 mRNA (PMID 17639512)
- [Ascorbic Acid co-treated with beta-glycerophosphoric acid co-treated with Dexamethasone] results in increased expression of EZH1 mRNA (PMID 26424790)
- [Ascorbic Acid co-treated with beta-glycerophosphoric acid co-treated with Dexamethasone] results in decreased expression of EZH2 mRNA (PMID 26424790)
- [Ascorbic Acid co-treated with beta-glycerophosphoric acid co-treated with Dexamethasone] results in decreased expression of EZH2 protein (PMID 26424790)
- EZH2 protein inhibits the reaction [[Ascorbic Acid co-treated with beta-glycerophosphoric acid co-treated with Dexamethasone] results in increased expression of RUNX2 mRNA] (PMID 26424790)
- EZH2 protein inhibits the reaction [[Ascorbic Acid co-treated with beta-glycerophosphoric acid co-treated with Dexamethasone] results in increased expression of SATB2 mRNA] (PMID 26424790)
- EZH2 protein inhibits the reaction [[Ascorbic Acid co-treated with beta-glycerophosphoric acid co-treated with Dexamethasone] results in increased expression of TNFRSF11B mRNA] (PMID 26424790)
- Ascorbic Acid inhibits the reaction [Norepinephrine results in increased expression of F3 mRNA] (PMID 23114885)
- [Ascorbic Acid co-treated with beta-glycerophosphoric acid co-treated with Dexamethasone co-treated with INS protein] results in increased expression of FABP4 mRNA (PMID 25932594)
- [Quercetin co-treated with Ascorbic Acid] results in decreased expression of FABP6 mRNA (PMID 17639512)
- [Ascorbic Acid co-treated with beta-glycerophosphoric acid co-treated with Dexamethasone] results in decreased expression of FANCL mRNA (PMID 26424790)
- [Arsenic Trioxide co-treated with Ascorbic Acid] results in increased expression of FAT1 mRNA (PMID 25555879)
- [Arsenic Trioxide co-treated with Ascorbic Acid] results in increased expression of FBLN1 mRNA (PMID 25555879)
- [Quercetin co-treated with Ascorbic Acid] results in decreased expression of FMO1 mRNA (PMID 17639512)
- [Quercetin co-treated with Ascorbic Acid] results in decreased expression of FMO5 mRNA (PMID 17639512)
- [Ascorbic Acid co-treated with Quartz] results in increased expression of FN1 mRNA (PMID 27381660)
- [Tretinoin co-treated with Ascorbic Acid] results in increased expression of FN1 mRNA (PMID 16443354)
- [Tretinoin co-treated with Ascorbic Acid] results in increased expression of FOXJ1 mRNA (PMID 16443354)
- Ascorbic Acid results in increased expression of and results in decreased phosphorylation of FOXO3 protein (PMID 32913121)
- FOXO3 protein affects the reaction [Ascorbic Acid results in decreased expression of PCSK9 protein] (PMID 32913121)
- FOXO3 protein affects the reaction [Ascorbic Acid results in increased expression of LDLR protein] (PMID 32913121)
- Ascorbic Acid inhibits the reaction [bis(2-hydroxy-2-ethylbutanoato)oxochromate(V) results in increased phosphorylation of FYN protein] (PMID 14572611)
- Ascorbic Acid inhibits the reaction [Potassium Dichromate results in increased phosphorylation of FYN protein] (PMID 14572611)
- [Quercetin co-treated with Ascorbic Acid] results in increased expression of FZD2 mRNA (PMID 17639512)
- [Quercetin co-treated with Ascorbic Acid] results in decreased expression of G0S2 mRNA (PMID 17639512)
- [Tretinoin co-treated with Ascorbic Acid] results in decreased expression of GAK mRNA (PMID 16443354)
- Arsenic Trioxide promotes the reaction [Ascorbic Acid results in decreased expression of GAPDH mRNA] (PMID 38160894)
- [Ascorbic Acid co-treated with Arsenic Trioxide] results in decreased expression of GAPDH protein (PMID 38160894)
- Ascorbic Acid promotes the reaction [Arsenic Trioxide results in decreased expression of GAPDH mRNA] (PMID 38160894)
- Ascorbic Acid promotes the reaction [Arsenic Trioxide results in decreased expression of GAPDH protein] (PMID 38160894)
- [Tretinoin co-treated with Ascorbic Acid] results in increased expression of GATA1 mRNA (PMID 16443354)
- [Tretinoin co-treated with Ascorbic Acid] results in increased expression of GFRA1 mRNA (PMID 16443354)
- [Quercetin co-treated with Ascorbic Acid] results in decreased expression of GLS mRNA (PMID 17639512)
- [Arsenic Trioxide co-treated with Ascorbic Acid] results in decreased expression of GPN1 mRNA (PMID 25555879)
- Ascorbic Acid inhibits the reaction [Hydrogen Peroxide results in increased expression of GPR55 protein] (PMID 28285367)
- [Ascorbic Acid co-treated with Vitamin E] results in increased expression of GPX1 mRNA (PMID 22207723)
- [Ascorbic Acid co-treated with Zinc Acetate co-treated with motexafin gadolinium] results in decreased expression of GPX1 mRNA (PMID 20530418)
- Ascorbic Acid inhibits the reaction [[lead acetate results in increased abundance of Lead] which results in decreased expression of GPX1 mRNA] (PMID 31610155)
- nutlin 3 inhibits the reaction [[Ascorbic Acid co-treated with Zinc Acetate co-treated with motexafin gadolinium] results in decreased expression of GPX1 mRNA] (PMID 20530418)
- [Vitamin A co-treated with Ascorbic Acid co-treated with Vitamin E] results in increased expression of GPX1 protein (PMID 17179735)
- [Quercetin co-treated with Ascorbic Acid] results in increased expression of GPX2 mRNA (PMID 17639512)
- [Tretinoin co-treated with Ascorbic Acid] results in increased expression of GPX2 mRNA (PMID 16443354)
- [Arsenic Trioxide co-treated with Ascorbic Acid] results in increased expression of GRN mRNA (PMID 25555879)
- [Ascorbic Acid co-treated with GSR protein] affects the metabolism of Glucose (PMID 1901343)
- Ascorbic Acid inhibits the reaction [Hydrogen Peroxide results in increased activity of GSR protein] (PMID 28285367)
